Caption: Inhibitors of the cGAS-STING pathway. These inhibitors are primarily divided into two categories: cGAS inhibitors and STING inhibitors. cGAS inhibitors include DNA binding inhibitors and catalytic site inhibitors. STING inhibitors function through four main mechanisms: interference with the CDNs-binding pocket, suppression of STING oligomerization, inhibition of palmitoylation, and inhibition of TBK1 activation. By targeting key proteins within this pathway, these inhibitors offer promising therapeutic alternatives for the treatment of pulmonary diseases
Paper: The cGAS-STING Pathway in Pulmonary Diseases: Mechanisms and Therapeutic Potential. Zhuo Zhang, et al. Int J Mol Sci. 2025 Nov;26(21). PMC12607373, F3
Pathway figure: Inhibitors of the cGAS-STING pathway
